LINC00977 (Homo sapiens): relations recorded in Comparative Toxicogenomics Database

LINC00977 is affected by bisphenol A [PMID 31601247]; propofol [PMID 35238236].